vanadyl sulfate
Rattus norvegicus, Comparative Toxicogenomics Database, MeSH C034028

Vanadyl sulfate results in increased expression of mRNA:
- Mt1a (PMID 19679144)
- Npy (PMID 11294500)

Interactions in context:
- vanadyl sulfate inhibits the reaction [Streptozocin results in decreased expression of ALAS1 mRNA] (PMID 16684804)
- vanadyl sulfate inhibits the reaction [Streptozocin results in increased expression of ANKRD1 mRNA] (PMID 16684804)
- vanadyl sulfate inhibits the reaction [Streptozocin results in increased expression of APOE mRNA] (PMID 16684804)
- vanadyl sulfate inhibits the reaction [Streptozocin results in increased expression of AQP7 mRNA] (PMID 16684804)
- vanadyl sulfate inhibits the reaction [Streptozocin results in increased expression of C1QB mRNA] (PMID 16684804)
- vanadyl sulfate inhibits the reaction [Streptozocin results in increased expression of C4B mRNA] (PMID 16684804)
- vanadyl sulfate inhibits the reaction [Streptozocin results in increased expression of CCL2 mRNA] (PMID 16684804)
- vanadyl sulfate inhibits the reaction [Streptozocin results in increased expression of CITED2 mRNA] (PMID 16684804)
- vanadyl sulfate inhibits the reaction [Streptozocin results in decreased expression of CKMT2 mRNA] (PMID 16684804)
- vanadyl sulfate inhibits the reaction [Streptozocin results in increased expression of CPT1A mRNA] (PMID 16684804)
- vanadyl sulfate inhibits the reaction [Streptozocin results in increased expression of CSRP3 mRNA] (PMID 16684804)
- vanadyl sulfate inhibits the reaction [Streptozocin results in increased expression of CTSS mRNA] (PMID 16684804)
- vanadyl sulfate inhibits the reaction [Streptozocin results in increased expression of DECR1 mRNA] (PMID 16684804)
- vanadyl sulfate inhibits the reaction [Streptozocin results in increased expression of EIF4EBP1 mRNA] (PMID 16684804)
- vanadyl sulfate inhibits the reaction [Streptozocin results in increased expression of FCGR3 mRNA] (PMID 16684804)
- vanadyl sulfate inhibits the reaction [Streptozocin results in increased expression of GSTA3 mRNA] (PMID 16684804)
- vanadyl sulfate inhibits the reaction [Streptozocin results in increased expression of GSTM2 mRNA] (PMID 16684804)
- vanadyl sulfate inhibits the reaction [Streptozocin results in increased expression of GSTM5 mRNA] (PMID 16684804)
- vanadyl sulfate inhibits the reaction [Streptozocin results in increased expression of HMGCS2 mRNA] (PMID 16684804)
- vanadyl sulfate inhibits the reaction [Streptozocin results in increased expression of IMPA2 mRNA] (PMID 16684804)
- vanadyl sulfate inhibits the reaction [Streptozocin results in increased expression of LGALS3 mRNA] (PMID 16684804)
- vanadyl sulfate inhibits the reaction [Streptozocin results in increased expression of LIPE mRNA] (PMID 16684804)
- vanadyl sulfate inhibits the reaction [Streptozocin results in increased expression of LYZ mRNA] (PMID 16684804)
- vanadyl sulfate inhibits the reaction [Streptozocin results in increased expression of MT1A mRNA] (PMID 16684804)
- vanadyl sulfate inhibits the reaction [Streptozocin results in increased expression of MYH3 mRNA] (PMID 16684804)
- vanadyl sulfate inhibits the reaction [Streptozocin results in increased expression of NFKBIA mRNA] (PMID 16684804)
- vanadyl sulfate inhibits the reaction [Streptozocin results in increased expression of RPL18A mRNA] (PMID 16684804)
- vanadyl sulfate inhibits the reaction [Streptozocin results in increased expression of RPS3 mRNA] (PMID 16684804)
- vanadyl sulfate inhibits the reaction [Streptozocin results in increased expression of RRAD mRNA] (PMID 16684804)
- vanadyl sulfate inhibits the reaction [Streptozocin results in increased expression of SLC27A1 mRNA] (PMID 16684804)
- vanadyl sulfate inhibits the reaction [Streptozocin results in increased expression of SNCG mRNA] (PMID 16684804)
- vanadyl sulfate inhibits the reaction [Streptozocin results in increased expression of SPP1 mRNA] (PMID 16684804)
- vanadyl sulfate inhibits the reaction [Streptozocin results in increased expression of ST3GAL5 mRNA] (PMID 16684804)
- vanadyl sulfate inhibits the reaction [Streptozocin results in increased expression of THBS4 mRNA] (PMID 16684804)
